(3S,6R)-6-Isopropenyl-3-methyl-2-oxo-oxepanone (cpd08257) in ModelSEED biochemistry

formula C10H16O2, charge 0, mass 168.0; SMILES C=C(C)[C@@H]1CC[C@H](C)C(=O)OC1; InChIKey BBKYOZJVRPOMGL-DTWKUNHWSA-N

Synonyms: (3S,6R)-6-isopropenyl-3-methyl-oxo-oxepanone; (3S,6R)-6-isopropenyl-3-methyloxepan-2-one

KEGG C11403; MetaCyc CPD-10068

Formed in:
- (1S,4R)-Iso-dihydrocarvone => (3S,6R)-6-Isopropenyl-3-methyl-2-oxo-oxepanone (rxn04254, EC 1.14.13.105)
- NADPH + O2 + H+ + (1S,4R)-Iso-dihydrocarvone => H2O + NADP + (3S,6R)-6-Isopropenyl-3-methyl-2-oxo-oxepanone (rxn39704)
Consumed in:
- (3S,6R)-6-Isopropenyl-3-methyl-2-oxo-oxepanone => (5R)-6-Hydroxy-5-isopropenyl-2-methylhexanoate (rxn04257, EC 3.1.1.83)
- H2O + (3S,6R)-6-Isopropenyl-3-methyl-2-oxo-oxepanone => H+ + CPD-10071 (rxn25565, EC 3.1.1.83)
- H2O + (3S,6R)-6-Isopropenyl-3-methyl-2-oxo-oxepanone => H+ + (5R)-6-Hydroxy-5-isopropenyl-2-methylhexanoate (rxn39707)